EC 4.2.3.126: gamma-muurolene synthase

Reaction catalysed:
- (2E,6E)-farnesyl diphosphate = gamma-muurolene + diphosphate
Comments:
- The enzyme has been characterized from the fungus Coprinus cinereus.
- Also gives germacrene A and alpha-muurolene, see EC 4.2.3.23 and EC 4.2.3.125.
Class: Lyases (EC 4.-.-.-) > Carbon-oxygen lyases (EC 4.2.-.-) > Acting on phosphates (EC 4.2.3.-)
Rhea reactions: (2E,6E)-farnesyl diphosphate = gamma-muurolene + diphosphate (RHEA:33107)
Cofactors recorded on its proteins: Mg(2+) (11)

Swiss-Prot proteins (11 in 5 organisms):
- Badhamia polycephala (Many-headed slime mold) (Physarum polycephalum): TPS1 (P9WEY7)
- Boreostereum vibrans (Stereum vibrans): BvCS (A0A3G1HQN7)
- Coprinopsis cinerea (strain Okayama-7 / 130 / ATCC MYA-4618 / FGSC 9003) (Inky cap fungus) (Hormographiella aspergillata): COP3 (A8NE23)
- Cyclocybe aegerita (Black poplar mushroom) (Agrocybe aegerita): Agr1 (A0A5Q0QRJ3), Agr3 (A0A5Q0QU70), Agr4 (A0A5Q0QP64), Agr8 (A0A5Q0QMX1), Agr9 (A0A5Q0QMX0)
- Postia placenta (strain ATCC 44394 / Madison 698-R) (Brown rot fungus) (Poria monticola): STS-10 (B8PD44), STS-01 (A0A348B779), STS-02 (A0A348B780)
